Equation: ADP + H2O + H(+) = IDP + NH4(+)
Left side:
- ADP [ADP(3−)]: CHEBI:456216; formula C10H12N5O10P2, charge -3; SMILES Nc1ncnc2c1ncn2[C@@H]1O[C@H](COP(=O)([O-])OP(=O)([O-])[O-])[C@@H](O)[C@H]1O
- H2O [water]: CHEBI:15377; formula H2O, charge 0; SMILES O
- H(+) [hydron]: CHEBI:15378; formula H, charge 1; SMILES [H+]
Right side:
- IDP [IDP(3−)]: CHEBI:58280; formula C10H11N4O11P2, charge -3; SMILES O=c1[nH]cnc2c1ncn2[C@@H]1O[C@H](COP(=O)([O-])OP(=O)([O-])[O-])[C@@H](O)[C@H]1O
- NH4(+) [ammonium]: CHEBI:28938; formula H4N, charge 1; SMILES [NH4+]
Reaction SMILES (left to right): NC1=NC=NC2=C1N=CN2[C@@H]1O[C@H](COP(=O)([O-])OP(=O)([O-])[O-])[C@@H](O)[C@H]1O.[H]O[H].[H+]>>O=C1NC=NC2=C1N=CN2[C@@H]1O[C@H](COP(=O)([O-])OP(=O)([O-])[O-])[C@@H](O)[C@H]1O.[H][N+]([H])([H])[H]
Status: approved, chemically balanced.

Literature: PMID:5773435, PMID:5940938

Enzyme classification: EC 3.5.4.17, adenosine-phosphate deaminase; EC 3.5.4.7, ADP deaminase
Gene Ontology function: GO:0047629 ADP deaminase activity
Cross-references: MetaCyc ADP-DEAMINASE-RXN; KEGG R00123
Rhea entry RHEA:12741.
